Reaction: Dihydropteridine (MNXM1371507) + NAD(P)H (MNXM162231) = Tetrahydropteridine (MNXM1371546) + NAD(P) (MNXM137)
Not balanced or not checked.

The same reaction in each source database:
- ModelSEED: Tetrahydropteridine + NAD-P-OR-NOP = H+ + Dihydropteridine + NADH-P-OR-NOP

Names: 6,7-dihydropteridine:NAD(P)H oxidoreductase; 1.5.1.34-RXN.c; 5,6,7,8-tetrahydropteridine:NAD(P)+ oxidoreductase; 5,6,7,8-tetrahydropteridine:NAD(P)H+ oxidoreductase; 6,7-dihydropteridine reductase; DHPR; NAD(P)H:6,7-dihydropteridine oxidoreductase; NADH-dihydropteridine reductase; NADPH-dihydropteridine reductase; NADPH-specific dihydropteridine reductase; dihydropteridine (reduced nicotinamide adenine dinucleotide) reductase; dihydropteridine reductase; dihydropteridine reductase (NADH)
EC numbers: 1.5.1.34 (6,7-dihydropteridine reductase)
Source identifiers: ModelSEED rxn17245
MetaNetX MNXR173972
